DES-1-LIKE, sphingolipid delta-4 desaturase (Arabidopsis thaliana)

Lipid-related gene in the LIPID MAPS Proteome Database (LMP010126). Gene ID 825832. UniProt Q9ZPH4.

Synonyms: DES-1-LIKE TRANSMEMBRANE PROTEIN; T1J1.1; T1J1_1
Alternate names: sphingolipid delta-4 desaturase
EC Number: 1.14.-.-
Summary: Encodes a sphingolipid delta4-desaturase, involved in sphingolipid biosynthesis. Specifically expressed in floral tissues. Knockout mutants were devoid of sphinga-4,8-dienine in floral tissues.
Disruption Phenotype: No visible phenotype under normal growth conditions. {ECO:0000269 PubMed:18978071}.
Function: Sphingolipid-delta-4-desaturase required for the biosynthesis of delta-4-unsaturated sphingolipids and derivatives. May be required for the biosynthesis of glucosylceramides. {ECO:0000269 PubMed:18978071}.
Similarity: Belongs to the fatty acid desaturase family. DEGS subfamily. {ECO:0000305}.
Subcellular Location: Endoplasmic reticulum membrane {ECO:0000305}; Multi-pass membrane protein {ECO:0000305}.
Tissue Specificity: Specifically expressed in flowers. {ECO:0000269 PubMed:18978071}.
KEGG pathways: Metabolic pathways; Sphingolipid metabolism
Reactome pathways: Sphingolipid de novo biosynthesis; Sphingolipid metabolism
GO function: sphingolipid delta-4 desaturase activity (IMP)
GO process: sphingolipid biosynthetic process (IMP)
GO component: endoplasmic reticulum (IEA); integral component of membrane (IEA)
Domains: Fatty acid desaturase, type 1; Sphingolipid delta4-desaturase; Sphingolipid delta4-desaturase, N-terminal